Target: OR10A5
Organism: Homo sapiens
Identifier: Q9H207
Protein name: Olfactory receptor 10A5

Regulation collected from pathway and interaction resources:
E2F4 (Transcription factor E2F4) regulates transcription of OR10A5 [HTRIdb; PMID 17531812]

Intercellular roles and location: cell surface, extracellular, plasma membrane, plasma membrane transmembrane, receptor, transmembrane